A lipid-related gene of Arabidopsis thaliana (LIPID MAPS Proteome Database).

EC Number: 3.1.1.-
Summary: Contains lipase signature motif and GDSL domain.
Similarity: Belongs to the 'GDSL' lipolytic enzyme family. {ECO:0000305}.
Subcellular Location: Secreted {ECO:0000250}.
BioCyc pathways: sinapate ester biosynthesis
GO function: lipase activity (ISS)
GO process: lipid catabolic process (IEA)
GO component: extracellular region (IEA)
Domains: Lipase, GDSL; Lipase, GDSL, active site

Together, these records describe GLIP3, GDSL motif lipase 3 (Arabidopsis thaliana).